# 3-methylbutanal reductase
EC 1.1.1.265
Class: Oxidoreductases > Acting on the CH-OH group of donors > With NAD+ or NADP+ as acceptor
Systematic name: 3-methylbutanol:NAD(P)+ oxidoreductase

Reaction:
- 3-methylbutanol + NAD(P)+ = 3-methylbutanal + NAD(P)H + H+

Reactions in KEGG:
- 3-Methylbutanol + NAD+ <=> 3-Methylbutanal + NADH + H+ (R05685)
- 3-Methylbutanol + NADP+ <=> 3-Methylbutanal + NADPH + H+ (R05686)

Substrates:
- 3-methylbutanol; NAD+; NADP+

Products:
- 3-methylbutanal; NADH; NADPH; H+

Comment:
- The enzyme purified from Saccharomyces cerevisiae catalyses the reduction of a number of straight-chain and branched aldehydes, as well as some aromatic aldehydes.

History:
- EC 1.1.1.265 created 2000

References:
- van Iersel MF et al. Purification and characterization of a novel NADP-dependent branched-chain alcohol dehydrogenase from Saccharomyces cerevisiae. Appl Environ Microbiol 63:4079-82 (1997) PMID:9327572
- Ven Nedervelde et al. Purification and characterization of yeast 3-methyl butanal reductases involved in the removal of wort carbonyls during fermentation. Proc 26th Congr-Eur Brew Conv 447-454 (1997)
